Curated chemical-gene interactions, Comparative Toxicogenomics Database
Organism: Canis lupus familiaris

The compound results in increased activity of protein:
- TRPV1 (PMID 17392452)

Interactions in context:
- HTR1B protein promotes the reaction [donitriptan results in decreased susceptibility to the compound] (PMID 16880765)
- JYL 1421 inhibits the reaction [the compound results in increased activity of TRPV1 protein] (PMID 17392452)

Effects on cell and tissue processes:
- the compound results in increased regulation of blood pressure, in Cardiovascular System (PMID 1613870)

Compound: Capsaicin (MeSH D002211)
